Curated lipid reactions of one Homo sapiens enzyme (SwissLipids):

- H2O + 1,2-diacyl-sn-glycero-3-phosphoethanolamine + ATP => 1,2-diacyl-sn-glycero-3-phosphoethanolamine + phosphate + ADP + H+ [RHEA:36440]

This is ABCA4 (Retinal-specific phospholipid-transporting ATPase ABCA4, P78363), Homo sapiens.